Pyridoxine 5'-phosphate biosynthesis in Erythrobacter litoralis (strain HTCC2594)

Class: Cofactor biosynthesis

Sub-pathway: pyridoxine 5'-phosphate from D-erythrose 4-phosphate
Step 4 of 5: 4-hydroxythreonine-4-phosphate dehydrogenase, gene pdxA (ELI_08895), UniProt Q2N8X0, EC 1.1.1.262
  4-(phosphooxy)-L-threonine + NAD(+) = 3-amino-2-oxopropyl phosphate + CO2 + NADH [RHEA:32275]
  Cofactors: Zn(2+), Mg(2+), Co(2+)
  Location: Cytoplasm
  Evidence for the pathway: by sequence model
